EC 1.13.11.15: 3,4-dihydroxyphenylacetate 2,3-dioxygenase

Other names: homoprotocatechuate 2,3-dioxygenase; HPC dioxygenase
Class: Oxidoreductases (EC 1.-.-.-) > Acting on single donors with incorporation of molecular oxygen (oxygenases). The oxygen incorporated need not be derived from O2 (EC 1.13.-.-) > With incorporation of two atoms of oxygen (EC 1.13.11.-)
Reaction catalysed:
- 3,4-dihydroxyphenylacetate + O2 = 2-hydroxy-5-carboxymethylmuconate semialdehyde + H(+)
Rhea reactions: 3,4-dihydroxyphenylacetate + O2 = 2-hydroxy-5-carboxymethylmuconate semialdehyde + H(+) (RHEA:15633)
Cofactors recorded on its proteins: Fe cation (1)
Pathways recorded on its proteins:
- Aromatic compound metabolism; 4-hydroxyphenylacetate degradation; pyruvate and succinate semialdehyde from 4-hydroxyphenylacetate (1)

Swiss-Prot proteins (1 in 1 organisms):
- Escherichia coli: hpcB (Q05353)
